Fluticasone Propionate Suppresses Poly(I:C)-Induced ACE2 in Primary Human Nasal Epithelial Cells
Fluticasone Propionate Suppresses Poly(I:C)-Induced ACE2 in Primary Human Nasal Epithelial Cells. Akira Nakazono, et al. Front Cell Infect Microbiol. 2021;11:655666. PMC8107375, F5

Poly(I:C) significantly increased ACE2 and TMPRSS2 possibly via the IFN and NFκB signaling pathways in HNECs. Poly(I:C) activates both the IFN and NFκB signaling pathways by binding to TLR3, resulting in the induction of ACE2 and TMPRSS2. IFN-β upregulates ACE2 expression; however, ACE2 as well as the target genes of the NFκB signaling pathway such as TNF-α and IL-6 is suppressed by fluticasone propionate, while TMPRSS2 and an interferon-stimulated gene are not. This suggested that ACE2 in HNECs is regulated not only via the IFN signaling pathway but also via the NFκB signaling pathway.

Automatic matches of the figure's words to Homo sapiens gene names (unchecked): ACE2, TLR3, TMPRSS2, CXCL10
